MNXR187175: reaction in the MetaNetX namespace

Reaction: L-methionine residue + H2O = L-methionine (R)-S-oxide residue + 2 e(-)
Not balanced or not checked.

The same reaction in each source database:
- ModelSEED rxn46954: 2 H+ + 2 e- + Protein-L-methionine-R-S-oxides = H2O + Protein-L-methionine
